# alginate biosynthesis protein AlgX
KEGG ortholog K19293
Symbol: algX

Pathways
Exopolysaccharide biosynthesis (map00543)

Genes in model organisms
Pseudomonas aeruginosa PAO1: algX

References
Riley LM et al. Structural and functional characterization of Pseudomonas aeruginosa AlgX: role of AlgX in alginate acetylation. J Biol Chem 288:22299-314 (2013) PMID:23779107
